Clinical implications of the interaction between PD-1/PD-L1 and PI3K/AKT/mTOR pathway in progression and treatment of non-small cell lung cancer
Clinical implications of the interaction between PD-1/PD-L1 and PI3K/AKT/mTOR pathway in progression and treatment of non-small cell lung cancer. Zihan Quan, et al. J Cancer. 2022;13(13):3434-3443. PMC9608206, F1

The schematic of PD-1/PD-L1 immunotherapy. T lymphocyte (T cell) plays an important role in killing cancer cells when surface T cell receptors (TCR) recognize and bind to the major histocompatibility complex (MHC) molecules. Programmed death ligand 1 (PD-L1, CD274) is a kind of immune checkpoint protein, which is highly expressed in part of tumor cells and promotes tumor cell escape from being killed by T-cell. Programmed death 1 (PD-1) expressed on T-lymphocytes can bind to PD-L1 and inhibits T cell proliferation and activity. When anti-PD-L1 drugs antagonized PD-L1 or anti-PD-1 drugs antagonized PD-1, the anti-tumor immune function of T cells recovered.

Automatic matches of the figure's words to Homo sapiens gene names (unchecked): TRBV20OR9-2, TRA, TRB, TRD, TRG, PDCD1, RPL17, HLA-C, CD274
